# Calcium/calmodulin-dependent protein kinase type 1 (gene CAMK1, UniProt Q14012, HMDBP01321, locus 3p25.3); also called CaM kinase I, CaM kinase I alpha, CaM-KI, CaMKI-alpha

Organism: Homo sapiens
EC: 2.7.11.17
Location: Nucleus; Cytoplasm
General function: Involved in protein kinase activity
Specific function: Calcium/calmodulin-dependent protein kinase belonging to a proposed calcium-triggered signaling cascade involved in a number of cellular processes like transcriptional regulation, hormone production, translational regulation, regulation of actin filament organization and neurite outgrowth. Involved in calcium- dependent activation of the ERK pathway. Recognizes the substrate consensus sequence [MVLIF]-x-R-x(2)-[ST]- x(3)-[MVLIF]. Phosphorylates EIF4G3/eIF4GII. In vitro phosphorylates CREB1, ATF1, CTFR, MYL9, SYN1/synapsin I and SYNII/synapsin II
Domains: Pkinase (PF00069)

## Associated metabolites
Calcium

## Gene Ontology
Function: catalytic activity; protein serine/threonine kinase activity; protein kinase activity; atp binding; adenyl ribonucleotide binding; adenyl nucleotide binding; purine nucleoside binding; nucleoside binding; binding; transferase activity; transferase activity, transferring phosphorus-containing groups; kinase activity
Process: metabolic process; protein amino acid phosphorylation; phosphorylation; phosphate metabolic process; phosphorus metabolic process; cellular metabolic process

## References
PMID 15489334, PMID 12665801, PMID 17344846, PMID 7641687, PMID 9662074, PMID 11395482, PMID 14507913